RHEA:40707: (9Z,12Z,15Z)-octadecatrien-1-ol + 1-hexadecanoylglycerone 3-phosphate = 1-O-(9Z,12Z,15Z)-octadecatrienylglycerone 3-phosphate + hexadecanoate + H(+)

Left side:
- (9Z,12Z,15Z)-octadecatrien-1-ol: CHEBI:77474; formula C18H32O, charge 0; SMILES CC/C=C\C/C=C\C/C=C\CCCCCCCCO
- 1-hexadecanoylglycerone 3-phosphate [1-palmitoylglycerone 3-phosphate(2−)]: CHEBI:58303; formula C19H35O7P, charge -2; SMILES CCCCCCCCCCCCCCCC(=O)OCC(=O)COP(=O)([O-])[O-]
Right side:
- 1-O-(9Z,12Z,15Z)-octadecatrienylglycerone 3-phosphate [1-(9Z,12Z,15Z)-octadecatrienylglycerone 3-phosphate(2−)]: CHEBI:77475; formula C21H35O6P, charge -2; SMILES CC/C=C\C/C=C\C/C=C\CCCCCCCCOCC(=O)COP(=O)([O-])[O-]
- hexadecanoate: CHEBI:7896; formula C16H31O2, charge -1; SMILES CCCCCCCCCCCCCCCC(=O)[O-]
- H(+) [hydron]: CHEBI:15378; formula H, charge 1; SMILES [H+]
Reaction SMILES (left to right): CC/C=C\C/C=C\C/C=C\CCCCCCCCO.CCCCCCCCCCCCCCCC(=O)OCC(=O)COP(=O)([O-])[O-]>>CC/C=C\C/C=C\C/C=C\CCCCCCCCOCC(=O)COP(=O)([O-])[O-].CCCCCCCCCCCCCCCC(=O)[O-].[H+]
Status: approved, chemically balanced.

Literature: PMID:7030211
